Regulon: PdhR regulon
Organism: Aeromonas hydrophila subsp. hydrophila ATCC 7966
Source: RegPrecise 3
Regulator type: Transcription factor
Regulation mode: repressor
Size: 4 genes in 1 operons
Method: comparative genomics reconstruction; positions are relative to the first gene's start codon
Biological process: Pyruvate metabolism
Effector: Pyruvate
Regulator family: GntR/Others
Regulator locus tag: AHA_3864
Regulog: PdhR - Psychromonadaceae/Aeromonadales

Regulated operons:
- pdhR-aceE-aceF-lpdA. Sites: ATTGGTCTGACCAAT at -170 (score 5.7); ATTGGTAATACCAAT at -31 (score 6.3). Genes: pdhR (AHA_3864): Transcriptional repressor for pyruvate dehydrogenase complex; aceE (AHA_3863): Pyruvate dehydrogenase E1 component (EC 1.2.4.1); aceF (AHA_3862): Dihydrolipoamide acetyltransferase component of pyruvate dehydrogenase complex (EC 2.3.1.12); lpdA (AHA_3861): Dihydrolipoamide dehydrogenase (EC 1.8.1.4) / Dihydrolipoamide dehydrogenase of pyruvate dehydrogenase complex (EC 1.8.1.4).
